Pathway: coenzyme A biosynthesis
Organism: Acidobacterium capsulatum (strain ATCC 51196 / DSM 11244 / BCRC 80197 / JCM 7670 / NBRC 15755 / NCIMB 13165 / 161)

Class: Cofactor biosynthesis

Sub-pathway: CoA from (R)-pantothenate
Step 1 of 5: Type III pantothenate kinase, gene coaX (ACP_2580), UniProt C1F227, EC 2.7.1.33
  (R)-pantothenate + ATP = (R)-4'-phosphopantothenate + ADP + H(+) [RHEA:16373]
  Cofactors: NH4(+), K(+)
  Location: Cytoplasm
  Function: Catalyzes the phosphorylation of pantothenate (Pan), the first step in CoA biosynthesis.
  Evidence for the pathway: by sequence model
